Pathological mechanism of low‐molecular‐mass hyaluronan (LMMHA) (200 000 MW) induces pulmonary inflammation in bronchoalveolar lavage fluid (BALF) neutrophils
Low‐molecular‐mass hyaluronan induces pulmonary inflammation by up‐regulation of Mcl‐1 to inhibit neutrophil apoptosis via PI3K/Akt1 pathway. Hang Zhao, et al. Immunology. 2018 Nov;155(3):387-395. PMC6187210, Figure 6

The pathological mechanism of low‐molecular‐mass hyaluronan (LMMHA) (200 000 MW) induces pulmonary inflammation in bronchoalveolar lavage fluid (BALF) neutrophils. Intratracheal administration of LMMHA induced significantly increased levels of inflammatory factors, resulted in activation of phosphoinositide 3‐kinase (PI3K) signalling pathway and markedly augmented phosphorylation of Akt1 in neutrophils of BALF. Further, the expression of the anti‐apoptotic protein Mcl‐1 was significantly increased in BALF neutrophils, adversely, the caspase‐3 activity was inhibited, which delayed the apoptosis of neutrophils during LMMHA‐induced pulmonary inflammation.

Possible Homo sapiens genes, matched automatically to the figure's text: CXCL3, CXCL6, AKT1, CXCL2, PIK3R5, CXCL11, CXCL8, CXCL1, CXCL10, PPBP, CXCL5, CXCL9, PF4, PIK3CB, CXCL12, CXCL13, PIK3R3, PIK3CG, PIK3CD, CXCL14, MCL1, PIK3R6, PIK3R4, PIK3CA
